DCX (doublecortin)
Homo sapiens, PhosphoSitePlus regulatory sites

Protein type: Cytoskeletal; Motility/polarity/chemotaxis
UniProt: O43602

Modified sites with a known effect (7):
- S28 phosphorylation: SRMNGLPsPTHSAHC | function: molecular association, regulation | process: cell motility, induced; cell motility, altered; cytoskeletal reorganization | protein binding: TUBA1A (disrupted); ACTB (induced); Spinophilin (induced) | PMID 30625347
- S47 phosphorylation: TRTLQALsNEKKAKK | function: molecular association, regulation; intracellular localization | process: cytoskeletal reorganization | protein binding: TUBA1B (disrupted); ACTA1 (induced) | PMID 15632197; 32050972
- S297 phosphorylation: PQKTSAKsPGPMRRS | function: molecular association, regulation | process: cytoskeletal reorganization | protein binding: TUBA1B (disrupted); ACTA1 (induced) | PMID 15632197
- S306 phosphorylation: GPMRRSKsPADSANG | function: intracellular localization | process: cell growth, inhibited; cytoskeletal reorganization | note: decreases process outgrowth in neurons | PMID 22359282
- T321 phosphorylation: TSSSQLStPKSKQSP | function: intracellular localization | process: cell motility, altered; cytoskeletal reorganization | note: affects doublecortin localization to growth cones, neurite outgrowth, and neuronal motility | PMID 14765123
- T331 phosphorylation: SKQSPIStPTSPGSL | function: intracellular localization | process: cell motility, altered; cytoskeletal reorganization | note: affects doublecortin localization to growth cones, neurite outgrowth, and neuronal motility | PMID 14765123
- S334 phosphorylation: SPISTPTsPGSLRKH | function: intracellular localization | process: cell motility, altered; cytoskeletal reorganization | note: affects doublecortin localization to growth cones, neurite outgrowth, and neuronal motility | PMID 14765123
